Nbr1 (MGI:MGI:108498)
GO-CAM causal activity model. Organism: Mus musculus.

Other statements:
- Nbr1 (located in mitochondrial intermembrane space) [direct assay: PMID 25002142]
- Nbr1 (located in phagophore assembly site (part of fibroblast)) [direct assay: PMID 21220506]